Risevistinel (USAN)
KEGG drug D12554

Properties
* Formula: C14H23N3O4
* Exact mass: 297.1689
* Mol weight: 297.35

Efficacy
* NMDA receptor modulator

Pathways of the targets
* Neuroactive ligand-receptor interaction (hsa04080)

Classification
* Target-based classification of drugs > Ion channels > Ligand-gated ion channels > Glutamate (ionotropic), NMDA > GRIN (NMDAR)

Comment
* Treatment of post-traumatic stress disorder (PTSD)

Cross-references
* CAS: 2591344-26-0
* PubChem: 497620967
